Organism: Bacteroides ovatus ATCC 8483
Source: RegPrecise 3
Regulator type: Transcription factor
Regulation mode: activator
Size: 4 genes in 1 operons
Method: comparative genomics reconstruction; positions are relative to the first gene's start codon

Regulated operons:
Operon manB-BT2630-manF1-manX
  Site: GTAAAGTTCCGTGCCA-(5)-GTTAACTTCAGCGACA at -132 (score 9.4)
  manB (BACOVA_03629): alpha-1,2/3-mannosidase, GH92 family
  BT2630 (BACOVA_03628): Mannose-6-phosphatase
  manF1 (BACOVA_03627): Periplasmic alpha-1,6-endo-mannanase, GH76 family
  manX (BACOVA_03626): Periplasmic alpha-1,6-mannosidase (EC 3.2.1.-)

Regulon: HTCS_Man-1 regulon
Biological process: Alpha-mannans utilization
Effector: Alpha-mannans
Regulator family: [Other]
Regulator locus tag: BACOVA_03630
Regulog: HTCS_Man-1 - Bacteroidaceae
